kievitone biosynthesis

Organisms with evidence: Glycine max
Source: MetaCyc

Reactions in order:
1. 2'-hydroxygenistein + prenyl diphosphate => 2,3-dehydrokievitone + diphosphate (EC 2.5.1.-; RXN-7226)
   enzyme: 2,3-dehydrokievitone synthatase, gene not recorded (protein DMAPP:isoflavone dimethylallyl transferase)
2. 2'-hydroxygenistein + NADPH + H+ => dalbergioidin + NADP+ (EC 1.3.1.51; RXN-7224)
   enzyme: 2'-hydroxydaidzein reductase, gene not recorded (protein isoflavone reductase)
   enzyme: 2'-hydroxydaidzein reductase [Glycine max], encoded by IFR; located in cytoplasm
3. dalbergioidin + prenyl diphosphate => kievitone + diphosphate (RXN-7225)
   no enzyme is linked to this step in the database
4. H+ + 2,3-dehydrokievitone + NADPH => kievitone + NADP+ (RXN-7227)
   no enzyme is linked to this step in the database
   follows step 1

Genes (1): IFR

Identifier: PWY-4681
Pathway class: Isoflavonoid Phytoalexin Biosynthesis; Isoflavonoid Biosynthesis
Part of: superpathway of isoflavonoids (via naringenin)
Linked pathways: 2'-hydroxygenistein -> wighteone and luteone biosynthesis
Expected taxonomic range: Fabaceae
